Organism: Homo sapiens
Modification: deacetylation

Substrates and sites (the sources may list a subunit or partner of the modifying enzyme):
AKT1: Lys14 [SIGNOR; PMID 21775285]
EP300: Lys1020 [HPRD, SIGNOR; PMID 15632193, 19047049]; Lys1024 [HPRD, SIGNOR; PMID 15632193, 19047049]
NHLH2: Lys49 [SIGNOR; PMID 22169038]
RELA: Lys310 [SIGNOR; PMID 15152190]
SMAD7: Lys64 [SIGNOR; PMID 17098745]; Lys70 [SIGNOR; PMID 17098745]
TP53: Lys382 [SIGNOR; PMID 19047049]
XPA: Lys63 [SIGNOR; PMID 30327428]; Lys67 [SIGNOR; PMID 30327428]; Lys215 [SIGNOR; PMID 30327428]

Enzyme: SIRT1
Protein name: NAD-dependent protein deacetylase sirtuin-1